Relations of Homo sapiens CUTA in Comparative Toxicogenomics Database, through Pathway Commons
This database curates links between chemicals and genes. Its gene-to-gene pairs are inferred by rule, often only because both genes are linked to the same chemical, so the cited papers may not show a direct effect.

CUTA is affected by 4,4'-sulfonyldiphenol [PMID 34186270]; Arsenic [PMID 25304211]; CGP 52608 [PMID 28238834]; aflatoxin B1 [PMID 27153756]; all-trans-retinoic acid [PMID 33167477]; aminoglutethimide [PMID 26102013]; aristolochic acid A [PMID 33212167]; benzo[a]pyrene [PMID 27901495]; bisphenol A [PMID 30903817, 31601247, 34186270, 37567409]; cadmium atom [PMID 35301059]; cobalt dichloride [PMID 19376846]; cyclosporin A [PMID 25562108]; dimethyl sulfoxide [PMID 24834073]; doxorubicin [PMID 29385562]; genistein [PMID 19371625]; hydrogen peroxide [PMID 20044591]; isobutanol [PMID 29432896]; sodium arsenite [PMID 17879257]; sunitinib [PMID 31533062]; zearalenone [PMID 19371625].
CUTA is in a complex with RORA.